SDHAF3: pathway-derived functional interactions
Reactome functional interaction network. Organism: Homo sapiens.

SDHAF3 is acted on by [catalysis, shared input] FXN, SDHAF4.
SDHAF3 is functionally linked, without direction, to [same complex, shared input] SDHA, SDHAF1, SDHB.
SDHAF3 is functionally linked, without direction, to [shared input] ISCA1, ISCA2, ISCU, LYRM4, NFS1, SDHC, SDHD.